Pathway figure: Ceramide formation via de novo synthesis, recycling, and degradation
Paper: Ceramides in Alzheimer's Disease: Key Mediators of Neuronal Apoptosis Induced by Oxidative Stress and Aβ Accumulation. Maja Jazvinšćak Jembrek, et al. Oxid Med Cell Longev. 2015;2015:346783. PMC4458271, F1

Caption: Ceramide formation via de novo synthesis, recycling, and degradation. In the catabolic pathway, ceramides are generated through sphingomyelin hydrolysis by sphingomyelinases (SMases). In de novo synthesis, serine palmitoyltransferase (SPT) is the rate-limiting enzyme. In the recycling pathway, sphingosine, the product of sphingolipid catabolism, is salvaged through reacylation, resulting in ceramide production.
